GSK 1070916
organism not stated, Comparative Toxicogenomics Database, MeSH C544308

GSK 1070916 results in decreased activity of protein:
- AURKB (PMID 21128645)
